Category: Brown adipose tissue
Organism: Homo sapiens
Source: UniProt tissue, tissue

Members (5):
1. FNBP1, PMCH, RARRES2, TBL1XR1, UCP1